ArsB Membrane Protein (ArsB) Superfamily (Transporter Classification Database)

Several transporters in TC families 2.A.45, 2.A.47 and 3.A.4 use homologous membrane proteins to transport arsenate, arsenite and antimonate.
2.A.45 - The Arsenite-Antimonite (ArsB) Efflux Family
2.A.47 - The Divalent Anion:Na+ Symporter (DASS) Family
3.A.4 - The Arsenite-Antimonite (ArsAB) Efflux Family
3.A.31 - The Endosomal Sorting Complexes Required for Transport III (ESCRT-III) Family